# FHIP2A
Organism: Homo sapiens
Identifier: Q5W0V3
Protein name: FHF complex subunit HOOK interacting protein 2A

Regulation collected from pathway and interaction resources:
- AR (Androgen receptor) regulates transcription of FHIP2A [HTRIdb; PMID 20610535]
- FOXP3 (Forkhead box protein P3) regulates transcription of FHIP2A [HTRIdb; PMID 20554955]

Intercellular roles and location: intracellular